sedoheptulose 7-phosphate(2-) (Homo sapiens): relations recorded in HumanCyc
The pairs below are inferred automatically from reactions and complexes. Any citations are for those, not for the pair itself.

sedoheptulose 7-phosphate(2-) is produced from sedoheptulose.